Compound: 6-(Pentylthio)purine
KEGG compound C14614
Also called: 6-Amylmercaptopurine

Properties
Formula: C10H14N4S
Exact mass: 222.0939
Mol weight: 222.31

Cross-references
CAS: 5443-89-0
PubChem: 17395614
ChEBI: 34465
NIKKAJI: J210.482B
